Pathway figure: TNF related apoptosis-inducing ligand and its receptors in ocular tumors
Paper: TNF related apoptosis-inducing ligand and its receptors in ocular tumors. Qian Ning, et al. Int J Ophthalmol. 2011;4(5):552-557. PMC3340722, F2
Candidate Homo sapiens genes, from OCR of the figure and alias matching: FADD, BID, XIAP

Caption: (Cited from: Holoch PA, Griffith TS.TNF-related apoptosis-inducing ligand (TRAIL): a new path to anti-cancer therapies. Eur J Pharmacol 2009;625(1-3):63-72)
